Curated chemical-gene interactions, Comparative Toxicogenomics Database (part 32 of 37)
Organism: Rattus norvegicus

- [boric acid results in increased abundance of Boron] inhibits the reaction [the compound results in decreased glutathione biosynthetic process], in Blood (PMID 30997025)
- [boric acid results in increased abundance of Boron] inhibits the reaction [the compound results in decreased glutathione biosynthetic process], in Lung (PMID 30997025)
- [boric acid results in increased abundance of Boron] inhibits the reaction [the compound results in decreased glutathione biosynthetic process], in Heart (PMID 30997025)
- [boric acid results in increased abundance of Boron] inhibits the reaction [the compound results in decreased glutathione biosynthetic process], in Kidney (PMID 30997025)
- [boric acid results in increased abundance of Boron] inhibits the reaction [the compound results in decreased glutathione biosynthetic process], in Liver (PMID 30997025)
- [boric acid results in increased abundance of Boron] inhibits the reaction [the compound results in decreased glutathione biosynthetic process], in Brain (PMID 30997025)
- [boric acid results in increased abundance of Boron] inhibits the reaction [the compound results in decreased glutathione biosynthetic process], in Testis (PMID 30997025)
- crocin inhibits the reaction [the compound results in decreased glutathione biosynthetic process], in Serum (PMID 28689058)
- Melatonin inhibits the reaction [the compound results in decreased glutathione biosynthetic process], in Cerebrum (PMID 25454643)
- [Sodium Selenite results in increased abundance of Selenium] inhibits the reaction [the compound results in decreased glutathione biosynthetic process], in Testis (PMID 30526071)
- Thioctic Acid inhibits the reaction [the compound results in decreased glutathione biosynthetic process], in Testis, Mitochondria (PMID 22623521)
- the compound promotes the reaction [NG-Nitroarginine Methyl Ester results in increased glutathione catabolic process], in Liver (PMID 38029875)
- [the compound results in decreased glutathione transferase activity] which results in decreased glutathione derivative biosynthetic process, in Serum (PMID 28959593)
- [the compound results in decreased glutathione transferase activity] which results in decreased glutathione derivative biosynthetic process, in Liver (PMID 30057697)
- [Sodium Selenite co-treated with alpha-Tocopherol] inhibits the reaction [[the compound results in decreased glutathione transferase activity] which results in decreased glutathione derivative biosynthetic process], in Liver (PMID 30057697)
- the compound results in decreased glutathione-disulfide reductase (NADPH) activity, in Testis (PMID 39549767)
- Sodium Selenite inhibits the reaction [the compound results in decreased glutathione-disulfide reductase (NADPH) activity], in Testis (PMID 39549767)
- 18alpha-glycyrrhetinic acid inhibits the reaction [[the compound affects glutathione metabolic process] which results in decreased abundance of Glutathione], in Brain (PMID 35699857)
- Acetylcysteine inhibits the reaction [[the compound affects glutathione metabolic process] which results in decreased abundance of Glutathione], in Kidney (PMID 30641872)
- Acetylcysteine inhibits the reaction [[the compound affects glutathione metabolic process] which results in decreased abundance of Glutathione], in Liver (PMID 30641872)
- the compound affects glutathione metabolic process, in Liver (PMID 27925325, 30641872, 35890622)
- the compound affects glutathione metabolic process, in Kidney (PMID 30641872, 31091348)
- the compound affects glutathione metabolic process, in Heart (PMID 38348715)
- the compound affects glutathione metabolic process, in Hippocampus (PMID 37843661)
- the compound affects glutathione metabolic process, in Cerebral Cortex (PMID 37843661)
- [the compound affects glutathione metabolic process] which results in decreased abundance of Glutathione, in Liver (PMID 27925325, 30641872, 33315269)
- [the compound affects glutathione metabolic process] which results in decreased abundance of Glutathione, in Kidney (PMID 30641872, 31091348)
- [the compound affects glutathione metabolic process] which results in decreased abundance of Glutathione, in Hippocampus (PMID 32153214, 37843661)
- [the compound affects glutathione metabolic process] which results in decreased abundance of Glutathione, in Brain (PMID 35699857)
- [the compound affects glutathione metabolic process] which results in decreased abundance of Glutathione, in Heart (PMID 38348715)
- [the compound affects glutathione metabolic process] which results in decreased abundance of Glutathione, in Cerebral Cortex (PMID 37843661)
- [the compound analog affects glutathione metabolic process] which results in decreased abundance of Glutathione, in Serum (PMID 35427877)
- the compound promotes the reaction [[NG-Nitroarginine Methyl Ester affects glutathione metabolic process] which results in decreased abundance of Glutathione], in Kidney (PMID 37718616)
- the compound promotes the reaction [[Streptozocin affects glutathione metabolic process] which results in decreased abundance of Glutathione], in Testis (PMID 35187753)
- the compound results in increased glutathione metabolic process, in Liver (PMID 30057697)
- the compound results in increased glutathione metabolic process, in Brain (PMID 35648353)
- the compound results in increased glutathione metabolic process, in Hippocampus (PMID 32963736)
- the compound results in increased glutathione metabolic process, in Serum (PMID 32339907)
- [the compound results in increased glutathione metabolic process] which results in decreased abundance of Glutathione, in Liver (PMID 30057697)
- [the compound results in increased glutathione metabolic process] which results in decreased abundance of Glutathione, in Brain (PMID 35648353)
- [the compound results in increased glutathione metabolic process] which results in decreased abundance of Glutathione, in Hippocampus (PMID 32963736)
- [the compound results in increased glutathione metabolic process] which results in decreased abundance of Glutathione, in Serum (PMID 32339907)
- crocin inhibits the reaction [the compound results in increased glutathione metabolic process], in Hippocampus (PMID 32963736)
- crocin inhibits the reaction [[the compound results in increased glutathione metabolic process] which results in decreased abundance of Glutathione], in Hippocampus (PMID 32963736)
- Glycyrrhetinic Acid inhibits the reaction [[the compound affects glutathione metabolic process] which results in decreased abundance of Glutathione], in Heart (PMID 38348715)
- Luteolin inhibits the reaction [[the compound affects glutathione metabolic process] which results in decreased abundance of Glutathione], in Kidney (PMID 31091348)
- Lycopene inhibits the reaction [[the compound affects glutathione metabolic process] which results in decreased abundance of Glutathione], in Hippocampus (PMID 32153214)
- Nigella sativa oil inhibits the reaction [[the compound affects glutathione metabolic process] which results in decreased abundance of Glutathione], in Liver (PMID 33315269)
- [Resveratrol analog co-treated with the compound] affects glutathione metabolic process, in Liver (PMID 34067838)
- [[Resveratrol analog co-treated with the compound] affects glutathione metabolic process] which results in increased abundance of Glutathione, in Liver (PMID 34067838)
- [Sodium Selenite co-treated with alpha-Tocopherol] inhibits the reaction [the compound results in increased glutathione metabolic process], in Liver (PMID 30057697)
- [Sodium Selenite co-treated with alpha-Tocopherol] inhibits the reaction [[the compound results in increased glutathione metabolic process] which results in decreased abundance of Glutathione], in Liver (PMID 30057697)
- thymoquinone inhibits the reaction [[the compound affects glutathione metabolic process] which results in decreased abundance of Glutathione], in Liver (PMID 33315269)
- the compound promotes the reaction [NG-Nitroarginine Methyl Ester results in decreased glutathione peroxidase activity], in Kidney (PMID 37718616)
- the compound results in decreased glutathione peroxidase activity, in Testis (PMID 22623521, 38513920)
- the compound results in decreased glutathione peroxidase activity, in Heart (PMID 38348715)
- the compound results in decreased glutathione peroxidase activity, in Hippocampus (PMID 37843661)
- the compound results in decreased glutathione peroxidase activity, in Cerebral Cortex (PMID 37843661)
- the compound results in increased glutathione peroxidase activity, in Leydig Cells (PMID 24472609)
- [Dietary Fats co-treated with the compound] results in decreased glutathione peroxidase activity, in Liver (PMID 25112833)
- Glycyrrhetinic Acid inhibits the reaction [the compound results in decreased glutathione peroxidase activity], in Heart (PMID 38348715)
- p-coumaric acid inhibits the reaction [the compound results in decreased glutathione peroxidase activity], in Testis (PMID 38513920)
- Thioctic Acid inhibits the reaction [the compound results in decreased glutathione peroxidase activity], in Testis (PMID 22623521)
- the compound promotes the reaction [Dietary Fats results in decreased glutathione transferase activity], in Liver (PMID 25112833)
- the compound promotes the reaction [Dietary Fats results in decreased glutathione transferase activity], in Blood, Serum (PMID 35945320)
- the compound results in decreased glutathione transferase activity, in Serum (PMID 28959593)
- the compound results in decreased glutathione transferase activity, in Brain (PMID 34505250)
- the compound results in increased glutathione transferase activity, in Hippocampus (PMID 37843661)
- the compound results in increased glutathione transferase activity, in Cerebral Cortex (PMID 37843661)
- Grape Seed Proanthocyanidins inhibits the reaction [the compound results in decreased glutathione transferase activity], in Brain (PMID 34505250)
- the compound affects glycerol metabolic process, in Serum (PMID 35504408)
- the compound affects glycerol metabolic process, in Viscera, Adipose Tissue (PMID 35504408)
- [the compound affects glycerol metabolic process] which results in increased abundance of Glycerol, in Serum (PMID 35504408)
- [the compound affects glycerol metabolic process] which results in increased abundance of Glycerol, in Viscera, Adipose Tissue (PMID 35504408)
- the compound affects glycogen metabolic process, in Liver (PMID 23748860)
- astragaloside A inhibits the reaction [the compound results in decreased grooming behavior] (PMID 33666843)
- the compound affects grooming behavior (PMID 39617347)
- the compound results in decreased grooming behavior (PMID 33666843)
- Saponins inhibits the reaction [the compound results in decreased grooming behavior] (PMID 33666843)
- the compound affects heme metabolic process, in Blood (PMID 30057697)
- [the compound affects heme metabolic process] which results in increased abundance of Bilirubin, in Blood (PMID 30057697)
- [Sodium Selenite co-treated with alpha-Tocopherol] inhibits the reaction [the compound affects heme metabolic process], in Blood (PMID 30057697)
- [Sodium Selenite co-treated with alpha-Tocopherol] inhibits the reaction [[the compound affects heme metabolic process] which results in increased abundance of Bilirubin], in Blood (PMID 30057697)
- [Sodium Selenite co-treated with alpha-Tocopherol] inhibits the reaction [the compound results in increased hemoglobin catabolic process], in Blood (PMID 30057697)
- the compound results in increased hemopoiesis, in Liver, Portal Vein (PMID 34067838)
- Resveratrol analog inhibits the reaction [the compound results in increased hemopoiesis], in Liver, Portal Vein (PMID 34067838)
- the compound affects hippocampus development, in CA1 Region, Hippocampal (PMID 32629208)
- the compound affects histone H3 acetylation, in Liver (PMID 25748669)
- the compound results in decreased histone H3 acetylation, in Mammary Glands, Animal (PMID 27697584)
- the compound affects histone H3-K36 trimethylation, in Liver (PMID 25748669)
- the compound affects histone H3-K4 dimethylation, in Liver (PMID 25748669)
- the compound results in increased histone H3-K4 dimethylation, in Arcuate Nucleus of Hypothalamus (PMID 35429613)
- [the compound results in increased histone H3-K4 dimethylation] which binds to KISS1 promoter, in Arcuate Nucleus of Hypothalamus (PMID 35429613)
- the compound results in increased histone H3-K4 trimethylation, in Arcuate Nucleus of Hypothalamus (PMID 35429613)
- [the compound results in increased histone H3-K4 trimethylation] which binds to KISS1 protein, in Arcuate Nucleus of Hypothalamus (PMID 35429613)
- the compound results in decreased histone H3-K9 acetylation, in Bone and Bones (PMID 34097993)
- the compound results in decreased histone H3-K9 acetylation, in PC12 Cells (PMID 34838597)
- ESR2 protein affects the reaction [the compound results in decreased histone H3-K9 acetylation], in Bone and Bones (PMID 34097993)
- the compound affects histone H4 acetylation, in Liver (PMID 25748669)
- the compound results in decreased homologous chromosome pairing at meiosis, in Seminiferous Tubules (PMID 25181051)
- [the compound co-treated with Calcium] results in increased hydrogen peroxide biosynthetic process, in Thyroid Gland (PMID 30352396)
- [the compound co-treated with Calcium] results in increased hydrogen peroxide biosynthetic process, in Thyroid Epithelial Cells, Cell Line, Extracellular Space (PMID 30352396)
- [the compound co-treated with Ionomycin] results in increased hydrogen peroxide biosynthetic process, in Thyroid Epithelial Cells, Cell Line (PMID 30352396)
- the compound results in increased hydrogen peroxide biosynthetic process, in Liver, Mitochondria (PMID 31344369)
- the compound results in increased hypomethylation of CpG island, in Prostate (PMID 27478869)
- [the compound results in increased hypomethylation of CpG island] which results in decreased methylation of SCGB2A1 promoter, in Prostate (PMID 27478869)
- [the compound co-treated with Dietary Fats] results in increased inflammatory response, in Liver (PMID 36466761)
- the compound results in increased inflammatory response, in Liver, Portal Vein (PMID 34067838)
- the compound results in increased inflammatory response, in Liver (PMID 37570835)
- [the compound results in increased inflammatory response] which results in increased mononuclear cell migration, in Liver (PMID 34067838)
- Resveratrol analog inhibits the reaction [the compound results in increased inflammatory response], in Liver, Portal Vein (PMID 34067838)
- Resveratrol analog inhibits the reaction [[the compound results in increased inflammatory response] which results in increased mononuclear cell migration], in Liver (PMID 34067838)
- Resveratrol inhibits the reaction [the compound results in increased inflammatory response], in Liver (PMID 37570835)
- the compound affects insulin metabolic process, in Blood (PMID 24705360)
- [the compound affects insulin metabolic process] which results in increased abundance of Insulin, in Serum (PMID 33315269)
- Nigella sativa oil inhibits the reaction [[the compound affects insulin metabolic process] which results in increased abundance of Insulin], in Serum (PMID 33315269)
- thymoquinone inhibits the reaction [[the compound affects insulin metabolic process] which results in increased abundance of Insulin], in Serum (PMID 33315269)
- the compound results in increased insulin secretion, in Serum (PMID 32339907)
- [isobutylparaben co-treated with the compound] results in increased intracellular estrogen receptor signaling pathway, in Cell Line, Tumor (PMID 23211298)
- the compound results in decreased iodide peroxidase activity, in Thyroid Gland (PMID 30352396)
- the compound results in decreased iodide transport, in Thyroid Gland (PMID 30352396)
- [the compound results in decreased iodide transport] which affects the uptake of Iodine, in Thyroid Gland (PMID 30352396)
- the compound promotes the reaction [NG-Nitroarginine Methyl Ester results in decreased isocitrate dehydrogenase (NAD+) activity], in Kidney (PMID 37718616)
- the compound results in decreased lactate biosynthetic process, in Sertoli Cells (PMID 25796683)
- the compound results in decreased lactate biosynthetic process, in Prefrontal Cortex (PMID 30761779)
- the compound results in decreased lactate biosynthetic process, in Hippocampus (PMID 30761779)
- the compound results in increased lactate dehydrogenase activity, in Serum (PMID 26450347, 28689058)
- crocin inhibits the reaction [the compound results in increased lactate dehydrogenase activity], in Serum (PMID 28689058)
- [the compound affects lactate metabolic process] which results in decreased abundance of Lactic Acid, in Serum (PMID 35560535)
- 18alpha-glycyrrhetinic acid inhibits the reaction [[the compound results in increased L-alanine:2-oxoglutarate aminotransferase activity] which results in increased activity of GPT protein], in Serum (PMID 39722417)
- the compound results in increased L-alanine:2-oxoglutarate aminotransferase activity, in Serum (PMID 39722417)
- [the compound results in increased L-alanine:2-oxoglutarate aminotransferase activity] which results in increased activity of GPT protein, in Serum (PMID 39722417)
- 18alpha-glycyrrhetinic acid inhibits the reaction [the compound results in increased L-aspartate:2-oxoglutarate aminotransferase activity], in Serum (PMID 39722417)
- [the compound co-treated with Dietary Fats] results in increased L-aspartate:2-oxoglutarate aminotransferase activity, in Blood, Serum (PMID 35945320)
- the compound results in increased L-aspartate:2-oxoglutarate aminotransferase activity, in Serum (PMID 28689058, 35890622, 36597173)
- the compound results in increased L-aspartate:2-oxoglutarate aminotransferase activity, in Plasma (PMID 34067838)
- crocin inhibits the reaction [the compound results in increased L-aspartate:2-oxoglutarate aminotransferase activity], in Serum (PMID 28689058)
- cyanidin-3-O-beta-glucopyranoside inhibits the reaction [the compound results in increased L-aspartate:2-oxoglutarate aminotransferase activity], in Serum (PMID 36597173)
- [Diethylhexyl Phthalate co-treated with the compound co-treated with Diethylhexyl Phthalate] results in increased L-aspartate:2-oxoglutarate aminotransferase activity, in Serum (PMID 31979393)
- Resveratrol analog inhibits the reaction [the compound results in increased L-aspartate:2-oxoglutarate aminotransferase activity], in Plasma (PMID 34067838)
- the compound affects learning, in Brain (PMID 24820113)
- the compound affects learning (PMID 33441873, 37843661)
- the compound results in decreased learning, in Brain (PMID 32153214)
- Lycopene inhibits the reaction [the compound results in decreased learning], in Brain (PMID 32153214)
- the compound results in decreased learning or memory, in Brain (PMID 37495067)
- METTL3 protein promotes the reaction [the compound results in decreased learning or memory], in Brain (PMID 37495067)
- [METTL3 protein promotes the reaction [the compound results in increased RNA methylation]] which results in decreased learning or memory, in Brain, Hippocampus, Neurons, Cells, Cultured (PMID 37495067)
- [the compound co-treated with Testosterone] results in increased leukocyte migration involved in immune response, in Prostate (PMID 26496021)
- the compound analog results in increased leukocyte migration involved in inflammatory response, in Endometrium (PMID 33582552)
- the compound results in increased leukocyte migration involved in inflammatory response, in Liver (PMID 28689058)
- the compound results in increased leukocyte migration involved in inflammatory response, in Lung, Lymphocytes (PMID 28285737)
- the compound results in increased leukocyte migration involved in inflammatory response, in Lung (PMID 38027817)
- Captopril inhibits the reaction [the compound results in increased leukocyte migration involved in inflammatory response], in Lung (PMID 38027817)
- crocin inhibits the reaction [the compound results in increased leukocyte migration involved in inflammatory response], in Liver (PMID 28689058)
- [icatibant co-treated with Captopril] inhibits the reaction [the compound results in increased leukocyte migration involved in inflammatory response], in Lung (PMID 38027817)
- Losartan inhibits the reaction [the compound results in increased leukocyte migration involved in inflammatory response], in Lung (PMID 38027817)
- Sodium Selenite inhibits the reaction [the compound results in increased leukocyte migration involved in inflammatory response], in Lung, Lymphocytes (PMID 28285737)
- the compound analog results in decreased Leydig cell differentiation, in Leydig Cells (PMID 35810996)
- the compound results in increased Leydig cell differentiation, in Testis (PMID 29524480)
- the compound results in increased Leydig cell differentiation, in Seminiferous Tubules (PMID 29524480)
- the compound analog results in increased Leydig cell proliferation, in Testis (PMID 36214340)
- the compound results in increased lipid biosynthetic process (PMID 26996129)
- the compound results in increased lipid biosynthetic process, in Adipose Tissue (PMID 34165232)
- the compound results in increased lipid biosynthetic process, in Testis (PMID 36835180)
- MIR21A mRNA inhibits the reaction [the compound results in increased lipid biosynthetic process] (PMID 26996129)
- Acetylcysteine inhibits the reaction [[the compound affects lipid catabolic process] which results in increased abundance of Malondialdehyde], in Kidney (PMID 30641872)
- Acetylcysteine inhibits the reaction [[the compound affects lipid catabolic process] which results in increased abundance of Malondialdehyde], in Liver (PMID 30641872)
- the compound affects lipid catabolic process, in Plasma (PMID 32701268, 34067838)
- the compound affects lipid catabolic process, in Heart (PMID 32810514)
- the compound affects lipid catabolic process, in Pancreas (PMID 34097988)
- the compound affects lipid catabolic process, in Liver (PMID 30641872)
- the compound affects lipid catabolic process, in Kidney (PMID 30641872, 31091348, 32172062)
- [the compound affects lipid catabolic process] which results in increased abundance of Malondialdehyde, in Plasma (PMID 32701268, 34067838)
- [the compound affects lipid catabolic process] which results in increased abundance of Malondialdehyde, in Heart (PMID 32810514)
- [the compound affects lipid catabolic process] which results in increased abundance of Malondialdehyde, in Pancreas (PMID 34097988)
- [the compound affects lipid catabolic process] which results in increased abundance of Malondialdehyde, in Liver (PMID 30641872)
- [the compound affects lipid catabolic process] which results in increased abundance of Malondialdehyde, in Kidney (PMID 30641872, 31091348, 32172062)
- the compound promotes the reaction [[NG-Nitroarginine Methyl Ester affects lipid catabolic process] which results in increased abundance of Malondialdehyde], in Kidney (PMID 32172062)
- the compound results in decreased lipid catabolic process, in Testis (PMID 27296223)
- the compound results in increased lipid catabolic process, in Testis (PMID 22623521, 30526071, 30997025)
- the compound results in increased lipid catabolic process, in Liver, Mitochondria (PMID 26450347)
- the compound results in increased lipid catabolic process, in Cervix Uteri (PMID 26788107)
- the compound results in increased lipid catabolic process, in Cerebrum (PMID 25454643)
- the compound results in increased lipid catabolic process, in Serum (PMID 28689058)
- the compound results in increased lipid catabolic process, in Lung (PMID 28285737, 30997025)
- the compound results in increased lipid catabolic process, in Liver (PMID 30997025)
- the compound results in increased lipid catabolic process, in Heart (PMID 30496632, 30997025)
- the compound results in increased lipid catabolic process, in Ovary (PMID 31424294)
- the compound results in increased lipid catabolic process, in Blood (PMID 30997025)
- the compound results in increased lipid catabolic process, in Brain (PMID 30997025)
- the compound results in increased lipid catabolic process, in Kidney (PMID 30997025)
- [the compound results in increased lipid catabolic process] which results in increased abundance of Malondialdehyde, in Liver (PMID 30997025)
- [the compound results in increased lipid catabolic process] which results in increased abundance of Malondialdehyde, in Blood (PMID 30997025)
- [the compound results in increased lipid catabolic process] which results in increased abundance of Malondialdehyde, in Testis (PMID 30526071, 30997025)
- [the compound results in increased lipid catabolic process] which results in increased abundance of Malondialdehyde, in Brain (PMID 30997025)
- [the compound results in increased lipid catabolic process] which results in increased abundance of Malondialdehyde, in Kidney (PMID 30997025)
- [the compound results in increased lipid catabolic process] which results in increased abundance of Malondialdehyde, in Lung (PMID 30997025)
- [the compound results in increased lipid catabolic process] which results in increased abundance of Malondialdehyde, in Heart (PMID 30997025)
- [the compound results in increased lipid catabolic process] which results in increased abundance of Thiobarbituric Acid Reactive Substances, in Ovary (PMID 31424294)
- [boric acid results in increased abundance of Boron] inhibits the reaction [[the compound results in increased lipid catabolic process] which results in increased abundance of Malondialdehyde], in Blood (PMID 30997025)
- [boric acid results in increased abundance of Boron] inhibits the reaction [[the compound results in increased lipid catabolic process] which results in increased abundance of Malondialdehyde], in Kidney (PMID 30997025)
- [boric acid results in increased abundance of Boron] inhibits the reaction [[the compound results in increased lipid catabolic process] which results in increased abundance of Malondialdehyde], in Liver (PMID 30997025)
- [boric acid results in increased abundance of Boron] inhibits the reaction [[the compound results in increased lipid catabolic process] which results in increased abundance of Malondialdehyde], in Heart (PMID 30997025)
- [boric acid results in increased abundance of Boron] inhibits the reaction [[the compound results in increased lipid catabolic process] which results in increased abundance of Malondialdehyde], in Brain (PMID 30997025)
- [boric acid results in increased abundance of Boron] inhibits the reaction [[the compound results in increased lipid catabolic process] which results in increased abundance of Malondialdehyde], in Lung (PMID 30997025)
- [boric acid results in increased abundance of Boron] inhibits the reaction [[the compound results in increased lipid catabolic process] which results in increased abundance of Malondialdehyde], in Testis (PMID 30997025)
- crocin inhibits the reaction [the compound results in increased lipid catabolic process], in Serum (PMID 28689058)
- [Dibutyl Phthalate co-treated with the compound co-treated with Diethylhexyl Phthalate] affects lipid catabolic process, in Pancreas (PMID 34097988)
- [[Dibutyl Phthalate co-treated with the compound co-treated with Diethylhexyl Phthalate] affects lipid catabolic process] which results in increased abundance of Malondialdehyde, in Pancreas (PMID 34097988)
- [Dietary Fats co-treated with the compound] results in increased lipid catabolic process, in Liver (PMID 25112833)
- Luteolin inhibits the reaction [[the compound affects lipid catabolic process] which results in increased abundance of Malondialdehyde], in Kidney (PMID 31091348)
- Melatonin inhibits the reaction [the compound results in increased lipid catabolic process], in Cerebrum (PMID 25454643)
- naringin inhibits the reaction [[the compound affects lipid catabolic process] which results in increased abundance of Malondialdehyde], in Heart (PMID 32810514)
- naringin inhibits the reaction [[the compound affects lipid catabolic process] which results in increased abundance of Malondialdehyde], in Kidney (PMID 32172062)
- naringin inhibits the reaction [the compound promotes the reaction [[NG-Nitroarginine Methyl Ester affects lipid catabolic process] which results in increased abundance of Malondialdehyde]], in Kidney (PMID 32172062)
- naringin inhibits the reaction [[[NG-Nitroarginine Methyl Ester co-treated with the compound] affects lipid catabolic process] which results in increased abundance of Malondialdehyde], in Heart (PMID 32810514)
- naringin inhibits the reaction [NG-Nitroarginine Methyl Ester promotes the reaction [[the compound affects lipid catabolic process] which results in increased abundance of Malondialdehyde]], in Kidney (PMID 32172062)
- [NG-Nitroarginine Methyl Ester co-treated with the compound] affects lipid catabolic process, in Heart (PMID 32810514)
- [[NG-Nitroarginine Methyl Ester co-treated with the compound] affects lipid catabolic process] which results in increased abundance of Malondialdehyde, in Heart (PMID 32810514)
- NG-Nitroarginine Methyl Ester promotes the reaction [[the compound affects lipid catabolic process] which results in increased abundance of Malondialdehyde], in Kidney (PMID 32172062)
- Resveratrol analog inhibits the reaction [[the compound affects lipid catabolic process] which results in increased abundance of Malondialdehyde], in Plasma (PMID 34067838)
- Sodium Selenite inhibits the reaction [the compound results in increased lipid catabolic process], in Lung (PMID 28285737)
- [Sodium Selenite results in increased abundance of Selenium] inhibits the reaction [[the compound results in increased lipid catabolic process] which results in increased abundance of Malondialdehyde], in Testis (PMID 30526071)

Compound: bisphenol A (MeSH C006780)
